iSDY_1059: Biomass and maintenance functions
Organism: Shigella dysenteriae Sd197
4 reactions and 1 gene.

- 0.000223 10-Formyltetrahydrofolate [cytosol] + 0.000223 2-Demethylmenaquinol 8 [cytosol] + 2.5e-05 [2Fe-2S] iron-sulfur cluster [cytosol] + 0.000248 [4Fe-4S] iron-sulfur cluster [cytosol] + 0.000223 5-Methyltetrahydrofolate [cytosol] + 0.000279 Acetyl-CoA [cytosol] + 0.000223 Adenosylcobalamin [cytosol] + 0.499149 L-Alanine [cytosol] + 0.000223 S-Adenosyl-L-methionine [cytosol] + 0.28742 L-Arginine [cytosol] + 0.234232 L-Asparagine [cytosol] + 0.234232 L-Aspartate [cytosol] + 54.12 ATP [cytosol] + 0.000116 Bis-molybdopterin guanine dinucleotide [cytosol] + 2e-06 Biotin [cytosol] + 0.004952 Calcium [cytosol] + 0.000223 Chorismate [cytosol] + 0.004952 Chloride [cytosol] + 0.002944 Cardiolipin (tetrahexadecanoyl, n-C16:0) [periplasm] + 0.00229 Cardiolipin (tetrahexadec-9-enoyl, n-C16:1) [periplasm] + 0.00118 Cardiolipin (tetraoctadec-11-enoyl, n-C18:1) [periplasm] + 0.000168 CoA [cytosol] + 2.4e-05 Co2+ [cytosol] + 0.008151 Core oligosaccharide lipid A [extracellular space] + 0.129799 CTP [cytosol] + 0.000674 Copper [cytosol] + 0.088988 L-Cysteine [cytosol] + 0.024805 DATP [cytosol] + 0.025612 DCTP [cytosol] + 0.025612 DGTP [cytosol] + 0.024805 DTTP [cytosol] + 0.000223 Enterochelin [cytosol] + 0.000223 FAD [cytosol] + 0.006388 Fe2+ [cytosol] + 0.007428 Iron (Fe3+) [cytosol] + 0.255712 L-Glutamine [cytosol] + 0.255712 L-Glutamate [cytosol] + 0.595297 Glycine [cytosol] + 0.154187 Glycogen [cytosol] + 0.000223 Reduced glutathione [cytosol] + 0.209121 GTP [cytosol] + 48.7529 H2O [cytosol] + 0.000223 Heme O [cytosol] + 0.092056 L-Histidine [cytosol] + 0.282306 L-Isoleucine [cytosol] + 0.18569 Potassium [cytosol] + 0.437778 L-Leucine [cytosol] + 3e-06 Lipoate (protein bound) [cytosol] + 0.333448 L-Lysine [cytosol] + 3.1e-05 Malonyl CoA [cytosol] + 0.149336 L-Methionine [cytosol] + 0.008253 Magnesium [cytosol] + 0.000223 5,10-Methylenetetrahydrofolate [cytosol] + 0.000658 Manganese [cytosol] + 7e-06 Molybdate [cytosol] + 7e-06 Molybdopterin cytosine dinucleotide [cytosol] + 7e-06 Molybdopterin guanine dinucleotide [cytosol] + 0.000223 Menaquinol 8 [cytosol] + 0.001345 Two linked disacharide tripeptide murein units (uncrosslinked, middle of chain) [periplasm] + 0.000605 Two disacharide linked murein units, tripeptide crosslinked tetrapeptide (A2pm->D-ala) (middle of chain) [periplasm] + 0.005381 Two linked disacharide tetrapeptide murein units (uncrosslinked, middle of chain) [periplasm] + 0.005448 Two disacharide linked murein units, tetrapeptide corsslinked tetrapeptide (A2pm->D-ala) (middle of chain) [periplasm] + 0.000673 Three disacharide linked murein units (tetrapeptide crosslinked tetrapeptide (A2pm->D-ala) & tetrapeptide corsslinked tetrapeptide (A2pm->D-ala)) (middle of chain) [periplasm] + 0.001787 NAD+ [cytosol] + 4.5e-05 NADH [cytosol] + 0.000112 NADP+ [cytosol] + 0.000335 NADPH [cytosol] + 0.012379 Ammonium [cytosol] + 0.000307 Nickel [cytosol] + 0.012366 Phosphatidylethanolamine (dihexadecanoyl, n-C16:0) [cytosol] + 0.031798 Phosphatidylethanolamine (dihexadecanoyl, n-C16:0) [periplasm] + 0.009618 Phosphatidylethanolamine (dihexadec-9enoyl, n-C16:1) [cytosol] + 0.024732 Phosphatidylethanolamine (dihexadec-9enoyl, n-C16:1) [periplasm] + 0.004957 Phosphatidylethanolamine (dioctadec-11-enoyl, n-C18:1) [cytosol] + 0.012747 Phosphatidylethanolamine (dioctadec-11-enoyl, n-C18:1) [periplasm] + 0.005707 Phosphatidylglycerol (dihexadecanoyl, n-C16:0) [cytosol] + 0.004892 Phosphatidylglycerol (dihexadecanoyl, n-C16:0) [periplasm] + 0.004439 Phosphatidylglycerol (dihexadec-9-enoyl, n-C16:1) [cytosol] + 0.003805 Phosphatidylglycerol (dihexadec-9-enoyl, n-C16:1) [periplasm] + 0.002288 Phosphatidylglycerol (dioctadec-11-enoyl, n-C18:1) [cytosol] + 0.001961 Phosphatidylglycerol (dioctadec-11-enoyl, n-C18:1) [periplasm] + 0.180021 L-Phenylalanine [cytosol] + 0.000223 Protoheme [cytosol] + 0.214798 L-Proline [cytosol] + 0.03327 Putrescine [cytosol] + 0.000223 Pyridoxal 5'-phosphate [cytosol] + 0.000223 Ubiquinol-8 [cytosol] + 0.000223 Riboflavin [cytosol] + 0.209684 L-Serine [cytosol] + 0.000223 Siroheme [cytosol] + 0.004126 Sulfate [cytosol] + 0.006744 Spermidine [cytosol] + 9.8e-05 Succinyl-CoA [cytosol] + 0.000223 5,6,7,8-Tetrahydrofolate [cytosol] + 0.000223 Thiamine diphosphate [cytosol] + 0.246506 L-Threonine [cytosol] + 0.055234 L-Tryptophan [cytosol] + 0.133993 L-Tyrosine [cytosol] + 5.5e-05 Undecaprenyl diphosphate [cytosol] + 0.140101 UTP [cytosol] + 0.411184 L-Valine [cytosol] + 0.000324 Zinc [cytosol] -> 53.95 ADP [cytosol] + 53.95 H+ [cytosol] + 53.9459 Phosphate [cytosol] + 0.749831 Diphosphate [cytosol]. E. coli biomass objective function (iJO1366) - WT - with 53.95 GAM estimate, no gene assigned.
- 0.000223 10-Formyltetrahydrofolate [cytosol] + 2.6e-05 [2Fe-2S] iron-sulfur cluster [cytosol] + 0.000223 2-Octaprenyl-6-hydroxyphenol [cytosol] + 0.00026 [4Fe-4S] iron-sulfur cluster [cytosol] + 0.513689 L-Alanine [cytosol] + 0.000223 S-Adenosyl-L-methionine [cytosol] + 0.295792 L-Arginine [cytosol] + 0.241055 L-Asparagine [cytosol] + 0.241055 L-Aspartate [cytosol] + 54.1248 ATP [cytosol] + 0.000122 Bis-molybdopterin guanine dinucleotide [cytosol] + 2e-06 Biotin [cytosol] + 0.005205 Calcium [cytosol] + 0.005205 Chloride [cytosol] + 0.000576 CoA [cytosol] + 2.5e-05 Co2+ [cytosol] + 0.133508 CTP [cytosol] + 0.000709 Copper [cytosol] + 0.09158 L-Cysteine [cytosol] + 0.026166 DATP [cytosol] + 0.027017 DCTP [cytosol] + 0.027017 DGTP [cytosol] + 0.026166 DTTP [cytosol] + 0.000223 FAD [cytosol] + 0.006715 Fe2+ [cytosol] + 0.007808 Iron (Fe3+) [cytosol] + 0.26316 L-Glutamine [cytosol] + 0.26316 L-Glutamate [cytosol] + 0.612638 Glycine [cytosol] + 0.215096 GTP [cytosol] + 48.6015 H2O [cytosol] + 0.094738 L-Histidine [cytosol] + 0.290529 L-Isoleucine [cytosol] + 0.195193 Potassium [cytosol] + 0.019456 KDO(2)-lipid IV(A) [extracellular space] + 0.450531 L-Leucine [cytosol] + 0.343161 L-Lysine [cytosol] + 0.153686 L-Methionine [cytosol] + 0.008675 Magnesium [cytosol] + 0.000223 5,10-Methylenetetrahydrofolate [cytosol] + 0.000691 Manganese [cytosol] + 7e-06 Molybdate [cytosol] + 0.013894 Two disacharide linked murein units, pentapeptide crosslinked tetrapeptide (A2pm->D-ala) (middle of chain) [periplasm] + 0.001831 NAD+ [cytosol] + 0.000447 NADP+ [cytosol] + 0.013013 Ammonium [cytosol] + 0.000323 Nickel [cytosol] + 0.017868 Phosphatidylethanolamine (dihexadecanoyl, n-C16:0) [cytosol] + 0.045946 Phosphatidylethanolamine (dihexadecanoyl, n-C16:0) [periplasm] + 0.054154 Phosphatidylethanolamine (dihexadec-9enoyl, n-C16:1) [cytosol] + 0.02106 Phosphatidylethanolamine (dihexadec-9enoyl, n-C16:1) [periplasm] + 0.185265 L-Phenylalanine [cytosol] + 0.000223 Protoheme [cytosol] + 0.221055 L-Proline [cytosol] + 0.000223 Pyridoxal 5'-phosphate [cytosol] + 0.000223 Riboflavin [cytosol] + 0.215792 L-Serine [cytosol] + 0.000223 Siroheme [cytosol] + 0.004338 Sulfate [cytosol] + 0.000223 5,6,7,8-Tetrahydrofolate [cytosol] + 0.000223 Thiamine diphosphate [cytosol] + 0.253687 L-Threonine [cytosol] + 0.056843 L-Tryptophan [cytosol] + 0.137896 L-Tyrosine [cytosol] + 5.5e-05 Undecaprenyl diphosphate [cytosol] + 0.144104 UTP [cytosol] + 0.423162 L-Valine [cytosol] + 0.000341 Zinc [cytosol] -> 53.95 ADP [cytosol] + 53.95 H+ [cytosol] + 53.9457 Phosphate [cytosol] + 0.773903 Diphosphate [cytosol]. E. coli biomass objective function (iJO1366) - core - with 53.95 GAM estimate, no gene assigned.
- ATP + H2O -> ADP + H+ + Phosphate in the cytosol. ATP maintenance requirement (EC 3.6.1.5, 3.6.3.34, 3.6.3.20, 3.6.3.53, 3.6.3.8, 3.6.3.32, 3.6.4.12, 3.6.3.48, 3.6.3.40, 3.6.3.9, 3.6.3.23, 3.6.3.22, 3.6.3.54, 3.6.3.1, 3.6.1.8, 3.6.3.29, 3.6.3.17, 3.6.3.50, 3.6.3.39, 3.6.3.19, 3.6.3.4, 3.6.3.35, 3.6.3.16, 3.6.4.4, 3.6.3.37, 3.6.4.8, 3.6.3.31, 3.6.3.6, 3.6.4.5, 3.6.3.52, 3.6.3.2, 3.6.3.14, 3.6.3.51, 3.6.3.25, 3.6.3.38, 3.6.3.33, 3.6.3.43, 3.6.4.10, 3.6.4.13, 3.6.3.3, 3.6.3.10, 3.6.3.24, 3.6.3.44, 3.6.3.15, 3.6.3.5, 3.6.1.3, 3.6.1.15, 3.6.4.2, 3.6.4.3, 3.6.3.42, 3.6.3.11, 3.6.3.28, 3.6.3.30, 3.6.4.1, 3.6.4.11, 3.6.3.47, 3.6.4.6, 3.6.3.36, 3.6.3.21, 3.6.3.12, 3.6.3.18, 3.6.3.26, 3.6.3.27, 3.6.3.7, 3.6.4.9, 3.6.4.7, 3.6.3.46, 3.6.3.41, 3.6.3.49), no gene assigned.
- ATP + H2O -> ADP + H+ + Phosphate in the cytosol. Nucleoside-triphosphatase (ATP) (EC 3.6.1.5, 3.6.3.34, 3.6.3.20, 3.6.3.53, 3.6.3.8, 3.6.3.32, 3.6.4.12, 3.6.3.48, 3.6.3.40, 3.6.3.9, 3.6.3.23, 3.6.3.22, 3.6.3.54, 3.6.3.1, 3.6.1.8, 3.6.3.29, 3.6.3.17, 3.6.3.50, 3.6.3.39, 3.6.3.19, 3.6.3.4, 3.6.3.35, 3.6.3.16, 3.6.4.4, 3.6.3.37, 3.6.4.8, 3.6.3.31, 3.6.3.6, 3.6.4.5, 3.6.3.52, 3.6.3.2, 3.6.3.14, 3.6.3.51, 3.6.3.25, 3.6.3.38, 3.6.3.33, 3.6.3.43, 3.6.4.10, 3.6.4.13, 3.6.3.3, 3.6.3.10, 3.6.3.24, 3.6.3.44, 3.6.3.15, 3.6.3.5, 3.6.1.3, 3.6.1.15, 3.6.4.2, 3.6.4.3, 3.6.3.42, 3.6.3.11, 3.6.3.28, 3.6.3.30, 3.6.4.1, 3.6.4.11, 3.6.3.47, 3.6.4.6, 3.6.3.36, 3.6.3.21, 3.6.3.12, 3.6.3.18, 3.6.3.26, 3.6.3.27, 3.6.3.7, 3.6.4.9, 3.6.4.7, 3.6.3.46, 3.6.3.41, 3.6.3.49), encoded by yjeQ.